Biosynthesis of byssochlamic acid, agnestadride A, agnestadride B, Triketide maleidride monomer type A in Byssochlamys fulva

Organism: Byssochlamys fulva (NCBI taxon 89137)
Biosynthetic class: PKS, Type I
Locus: KU928136.1. Evidence linking the locus to the compound: Knock-out studies; Heterologous expression; Gene expression correlated with compound production
Annotation: completeness complete, quality questionable.

Compounds
- byssochlamic acid: C18H20O6, 332.1260 Da; moieties maleic anhydride; SMILES CCC[C@@H]1CC2=C(C[C@H](CC)CC3=C1C(=O)OC3=O)C(=O)OC2=O; structure evidence: X-ray crystallography [doi:10.1007/bf02172244]; database ids pubchem:164723, chembl:CHEMBL3039421, npatlas:NPA04332
- agnestadride A: C18H20O6, 332.1260 Da; moieties maleic anhydride; SMILES O=C(O1)C(/C=C/CC)=C2C1(O)C(CCC)C(C(OC3=O)=O)=C3CC2; structure evidence: NMR [doi:10.1039/c5cc06988b]; database ids chebi:215092, npatlas:NPA010661, pubchem:139586049
- agnestadride B: C18H18O5, 314.1154 Da; moieties maleic anhydride; SMILES O=C(O1)C(/C=C/CC)=C2C1=C(CCC)C(C(OC3=O)=O)=C3CC2; structure evidence: NMR [doi:10.1039/c5cc06988b]; database ids pubchem:139585356, chebi:204896, npatlas:NPA008080
- Triketide maleidride monomer type A: C10H10O5, 210.0528 Da; moieties maleic anhydride; SMILES CC/C=C/C1=C(C(OC1=O)=O)CC(O)=O; structure evidence: Total synthesis [doi:10.1039/c5cc06988b]; database ids pubchem:18724167

Genes, in cluster order
- bfL12 (ANF07276.1; 607 aa, + strand): MFS transporter. role: transport
- bfL11 (ANF07277.1; 233 aa, + strand): enoyl-CoA hydratase/isomerase family protein. domain order ECH
- bfL10 (ANF07278.1; 229 aa, + strand): ketosteroid isomerase-like protein. role: tailoring (shown by other in vivo study)
- bfL9 (ANF07279.1; 210 aa, + strand): phosphatidylethanolamine-binding protein-like protein. role: activation / processing (shown by other in vivo study)
- bfL8 (ANF07280.1; 200 aa, - strand): putative regulatory protein
- bfL7 (ANF07281.1; 468 aa, - strand): C6 transcription factor. role: regulation
- bfL6 (ANF07282.1; 242 aa, - strand): ketosteroid isomerase-like protein. role: tailoring (shown by other in vivo study)
- bfL5 (ANF07283.1; 214 aa, - strand): phosphatidylethanolamine-binding protein-like protein. role: activation / processing (shown by other in vivo study)
- bfL4 (ANF07284.1; 472 aa, - strand): MFS. role: transport
- bfL3 (ANF07285.1; 488 aa, - strand): 2-methylcitrate dehydratase. role: tailoring (shown by other in vivo study)
- bfL2 (ANF07286.1; 441 aa, - strand): citrate synthase-like protein. role: tailoring (shown by other in vivo study)
- bfL1 (ANF07287.1; 221 aa, - strand): hydrolase 341. role: tailoring (shown by other in vivo study)
- bfpks1 (ANF07288.1; 2618 aa, + strand): hrPKS. role: scaffold biosynthesis (shown by knock-out; other in vivo study); domain order PKS_KS(Iterative-KS) - PKS_AT - PKS_DH - PKS_ER - PKS_KR - PKS_PP
- bfR1 (ANF07289.1; 136 aa, - strand): DUF636 domain-containing protein
- bfR2 (ANF07290.1; 219 aa, - strand): sodium/solute symporter. role: transport
- bfR3 (ANF07291.1; 172 aa, - strand): seed maturation-like protein
- bfR4 (ANF07292.1; 648 aa, + strand): C6 transcription factor 2. role: regulation
- bfR5 (ANF07293.1; 787 aa, + strand): small oligopeptide transporter. role: transport
- bfR6 (ANF07294.1; 150 aa, - strand): YCII-related domain protein
- bfR7 (ANF07295.1; 134 aa, + strand): YCII-related domain protein

Enzyme order: hrPKS+bfL1 -> bfL2 -> bfL3 -> bfL6|bfL10 => byssochlamic acid (CCC[C@@H]1CC2=C(C[C@H](CC)CC3=C1C(=O)OC3=O)C(=O)OC2=O), Main product of the pathway; agnestadride A (O=C(O1)C(/C=C/CC)=C2C1(O)C(CCC)C(C(OC3=O)=O)=C3CC2); agnestadride B (O=C(O1)C(/C=C/CC)=C2C1=C(CCC)C(C(OC3=O)=O)=C3CC2) [PMID 27099957, doi:10.1039/d1ra02118d]
Enzyme order: hrPKS+bfL1 -> bfL2 -> bfL3 => Triketide maleidride monomer type A (CC/C=C/C1=C(C(OC1=O)=O)CC(O)=O), This product spontaneously decarboxylates to produce the decarboxylated triketide monomer; decarboxylated triketide monomer (CC/C=C/C1=C(C(OC1=O)=O)C) (makes a precursor) [PMID 27099957, doi:10.1039/d1ra02118d]

References: PMID 27099957, PMID 26452099, doi:10.1039/d1ra02118d, doi:10.1007/bf02172244, doi:10.1039/c5cc06988b